Regulated entity: UDP-N-acetyl-alpha-D-glucosamine(2-)
Type: small molecule
Organism: Homo sapiens
Identifier: CHEBI:57705

Curated causal relations that act on it:
1. HAS1-HAS2 hyaluronan biosynthesis complex (complex: HAS1, HAS2) down-regulates the quantity of UDP-N-acetyl-alpha-D-glucosamine(2-) (small molecule) by chemical modification.
  Evidence (PMID 25795779; Homo sapiens): In vertebrates, hyaluronan is produced in the plasma membrane from cytosolic UDP-sugar substrates by hyaluronan synthase 1-3 (HAS1-3) isoenzymes that transfer N-acetylglucosamine (GlcNAc) and glucuronic acid (GlcUA) in alternative positions in the growing polysaccharide chain during its simultaneous extrusion into the extracellular space.
2. HAS2-HAS3 hyaluronan biosynthesis complex (complex: HAS3, HAS2) down-regulates the quantity of UDP-N-acetyl-alpha-D-glucosamine(2-) (small molecule) by chemical modification.
  Evidence (PMID 25795779; Homo sapiens): In vertebrates, hyaluronan is produced in the plasma membrane from cytosolic UDP-sugar substrates by hyaluronan synthase 1-3 (HAS1-3) isoenzymes that transfer N-acetylglucosamine (GlcNAc) and glucuronic acid (GlcUA) in alternative positions in the growing polysaccharide chain during its simultaneous extrusion into the extracellular space.